Myosin regulatory light chain 10 (gene MYL10, UniProt Q9BUA6, HMDBP07827, locus 7q22.1); also called Myosin light chain 2, lymphocyte-specific, Precursor lymphocyte-specific regulatory light chain

Organism: Homo sapiens
General function: Involved in calcium ion binding

Associated metabolites:
Calcium

Gene Ontology:
Function: cation binding; calcium ion binding; ion binding; metal ion binding; binding

References:
PMID 15489334